Reaction: NADH (MNXM10) + H(+) (MNXM1) + O2 (MNXM735438) + protodeoxyviolaceinate (MNXM97268) = NAD(+) (MNXM8) + protoviolaceinate (MNXM97338) + H2O (WATER)
Mass and charge balanced.
Compounds:
- NADH (MNXM10; chebi:57945), C21H27N7O14P2, charge -2, SMILES NC(=O)C1=CN([C@@H]2O[C@H](COP(=O)([O-])OP(=O)([O-])OC[C@H]3O[C@@H](N4C=NC5=C4N=CN=C5N)[C@H](O)[C@@H]3O)[C@@H](O)[C@H]2O)C=CC1
- H(+) (MNXM1; mnx:PROTON), H, charge 1, SMILES [H+]
- O2 (MNXM735438; chebi:15379), O2, charge 0, SMILES O=O
- protodeoxyviolaceinate (MNXM97268; chebi:90907), C21H14N3O2, charge -1, SMILES O=C([O-])C1=C(C2=CNC3=C2C=CC=C3)C=C(C2=CNC3=C2C=CC=C3)N1
- NAD(+) (MNXM8; chebi:57540), C21H26N7O14P2, charge -1, SMILES NC(=O)C1=CC=C[N+]([C@@H]2O[C@H](COP(=O)([O-])OP(=O)([O-])OC[C@H]3O[C@@H](N4C=NC5=C4N=CN=C5N)[C@H](O)[C@@H]3O)[C@@H](O)[C@H]2O)=C1
- protoviolaceinate (MNXM97338; chebi:90898), C21H14N3O3, charge -1, SMILES O=C([O-])C1=C(C2=CNC3=C2C=CC=C3)C=C(C2=CNC3=C2C=C(O)C=C3)N1
- H2O (WATER; mnx:WATER), H2O, charge 0, SMILES [H]O[H]

The same reaction in each source database:
- KEGG: Protodeoxyviolaceinic acid + NADH + H+ + Oxygen <=> Protoviolaceinic acid + NAD+ + H2O
- Rhea: protodeoxyviolaceinate + NADH + O2 + H(+) = protoviolaceinate + NAD(+) + H2O

Names: protodeoxyviolaceinate,NADH:O2 oxidoreductase; protodeoxyviolaceinate monooxygenase
EC numbers: 1.14.13.217 (protodeoxyviolaceinate monooxygenase)
Source identifiers: KEGG R11158, Rhea 49372
MetaNetX MNXR114457
